Curated chemical-gene interactions, Comparative Toxicogenomics Database
Organism: organism not stated

The compound results in decreased expression of mRNA:
- AKR1B1, EGF, HSPA1A (PMID 7531211)
- IGF1, IGFBP3, IGFBP5 (PMID 8594875)

The compound results in increased expression of mRNA:
- FOS, HSPA1A, JUN (PMID 7922267)
- IGF1R, IGFBP1, IGFBP2 (PMID 8594875)

The compound deficiency results in decreased expression of:
- LRP6 (PMID 32241207)

The compound deficiency results in increased expression of mRNA:
- MEST (PMID 32241207)

Interactions in context:
- [[the compound deficiency co-treated with Vitamin B 12 deficiency] results in decreased abundance of S-Adenosylmethionine] which results in increased expression of APP protein (PMID 15607954)
- DHFR protein results in increased reduction of the compound (PMID 17413111)
- [the compound co-treated with Glucose] affects the expression of DLL1 mRNA (PMID 30213067)
- the compound inhibits the reaction [FOLR1 protein binds to and results in increased import of lometrexol] (PMID 16740727)
- [Allopurinol co-treated with Dimethyl Sulfoxide] inhibits the reaction [the compound results in increased expression of FOS mRNA] (PMID 7922267)
- [Allopurinol co-treated with Dimethyl Sulfoxide] inhibits the reaction [the compound results in increased expression of JUN mRNA] (PMID 7922267)
- [[the compound deficiency co-treated with Vitamin B 12 deficiency] results in decreased abundance of S-Adenosylmethionine] which results in increased expression of PSEN1 protein (PMID 15607954)
- SLC19A1 protein results in increased transport of the compound (PMID 17616776)
- the compound inhibits the reaction [Glucose results in increased expression of YAP1 mRNA] (PMID 30213067)
- the compound inhibits the reaction [Glucose results in increased phosphorylation of YAP1 protein] (PMID 30213067)

Effects on cell and tissue processes:
- the compound inhibits the reaction [Glucose results in increased angiogenesis], in Retina, Endothelial Cells, Cell Line (PMID 30213067)
- the compound inhibits the reaction [Glucose results in increased cell migration], in Retina, Endothelial Cells, Cell Line (PMID 30213067)
- the compound inhibits the reaction [Glucose results in increased cell population proliferation], in Retina, Endothelial Cells, Cell Line (PMID 30213067)
- the compound inhibits the reaction [Glucose results in increased cellular metabolic process], in Retina, Endothelial Cells, Cell Line (PMID 30213067)

Compound: Folic Acid (MeSH D005492)
